# References for The Bacterial Hemolysin A (TlyA) Family (TC 1.C.109)

Arenas, N.E., L.M. Salazar, C.Y. Soto, C. Vizcaíno, M.E. Patarroyo, M.A. Patarroyo, and A. Gómez. (2011). Molecular modeling and in silico characterization of Mycobacterium tuberculosis TlyA: possible misannotation of this tubercle bacilli-hemolysin. BMC Struct Biol 11: 16.
Hyatt, D.R. and L.A. Joens. (1997). Analysis of the lytic activity of the Serpulina hyodysenteriae hemolysin. Infect. Immun. 65: 4877-4879.
Javadi, M.B. and G. Katzenmeier. (2016). The Forgotten Virulence Factor: The ''non-conventional'' Hemolysin TlyA And Its Role in Helicobacter pylori Infection. Curr. Microbiol. 73: 930-937.
Lata, K. and K. Chattopadhyay. (2014). Helicobacter pylori TlyA agglutinates liposomes and induces fusion and permeabilization of the liposome membranes. Biochemistry 53: 3553-3563.
Monshupanee, T. (2013). Increased bacterial hemolytic activity is conferred by expression of TlyA methyltransferase but not by its 2'-O-methylation of the ribosome. Curr. Microbiol. 67: 61-68.
Rahman, A., S.S. Srivastava, A. Sneh, N. Ahmed, and M.V. Krishnasastry. (2010). Molecular characterization of tlyA gene product, Rv1694 of Mycobacterium tuberculosis: a non-conventional hemolysin and a ribosomal RNA methyl transferase. BMC Biochem 11: 35.
Rajesh, T., J.M. Jeon, Y.H. Kim, H.J. Kim, d.a.H. Yi, S.H. Park, K.Y. Choi, Y.G. Kim, J. Kim, S. Jung, H.Y. Park, and Y.H. Yang. (2013). Functional analysis of the gene SCO1782 encoding Streptomyces hemolysin (S-hemolysin) in Streptomyces coelicolor M145. Toxicon 71: 159-165.
Ramarao, N. and V. Sanchis. (2013). The pore-forming haemolysins of bacillus cereus: a review. Toxins (Basel) 5: 1119-1139.
Sałamaszyńska-Guz, A. and D. Klimuszko. (2008). Functional analysis of the Campylobacter jejuni cj0183 and cj0588 genes. Curr. Microbiol. 56: 592-596.
Sharma, M. and P. Singh. (2022). Role of TlyA in the Biology of Uncultivable Mycobacteria. Comb Chem High Throughput Screen. [Epub: Ahead of Print]
Ulens, C. (2018). Structure of a transporter domain emerges. J. Biol. Chem. 293: 20008-20009.